ACA1 (SGD:S000000847)
GO-CAM causal activity model. Organism: Saccharomyces cerevisiae S288C.

Annotated activities:
- ACA1 has DNA-binding transcription activator activity, RNA polymerase II-specific [direct assay: PMID 10825197]
- ACA1 acts in positive regulation of transcription by RNA polymerase II [direct assay: PMID 10825197]
- ACA1 has sequence-specific DNA binding [direct assay: PMID 10825197]
Other statements:
- ACA1 (located in nucleus) [curator inference: PMID 10825197]